EC 1.4.99.2: taurine dehydrogenase (BRENDA)
Reaction: taurine + H2O + acceptor = 2-sulfoacetaldehyde + NH3 + reduced acceptor
Class: Oxidoreductases > Acting on the CH-NH2 group of donors > With unknown physiological acceptors
Synonyms: taurine dehydrogenase, TauXY, TauY, TDH
BRENDA pathways: taurine degradation
MetaCyc pathways: taurine degradation II

Protein:
- Burkholderia sp., Burkholderia sp. LB400, no activity in Castellaniella defragrans, no activity in Castellaniella defragrans NKNTAU / DSM 11046, Cereibacter sphaeroides, Sinorhizobium meliloti [Bruggemann 2004, Denger 2006, Mostafavi 2014]
- DSS-3; no activity in Silicibacter pomeroyi, no activity in Silicibacter pomeroyi DSS-3 [Gorzynska 2006]
- gene tauXY; Sinorhizobium meliloti, Sinorhizobium meliloti Rm1021 [Bruggemann 2004]
- gram-negative; Bacteria [Kondo 1987, Kondo 1973]
- quantitative excretion of sulfoacetaldehyde during growth with taurine as sole source of nitrogen; Acinetobacter calcoaceticus, Acinetobacter calcoaceticus SW1 [Weinitschke 2005]
- upon growth on N-acetyltaurine as sole carbon source, excretion of stoichiometric amounts of sulfate and ammonium. Proposal of degradative pathway; Delftia acidovorans [Mayer 2006]
- Q1XEP4 (putative large subunit; growth on N-methyltaurine as sole source of fixed nitrogen for aerobic growth. Secretion of stoichiometric amounts of methylamine); Paracoccus versutus, Paracoccus versutus N-MT [Weinitschke 2006]
- Q3LB16 (putative large subunit; growth on N-methyltaurine as sole source of carbon and energy or as sole source of fixed nitrogen for aerobic growth. Secretion of stoichiometric amounts of methylamine); Alcaligenes faecalis, Alcaligenes faecalis MT1 [Weinitschke 2006]
- tauB (Q6RH47), tauY (Q6RH53) (tauB (Q6RH47): small subunit; strain DSM65; tauY (Q6RH53): large subunit; strain DSM65); Paracoccus pantotrophus DSM 65 [Bruggemann 2004]
- tauY (Q6RH40) (large subunit); Ralstonia sp. EDS1 / DSM 13640 [Bruggemann 2004]
- tauY (Q6RH40) (partial gene tauY); Ralstonia sp. SFCD1 / DSM 15091 [Bruggemann 2004]
- tauY (Q6RH40) (tauY (Q6RH40): large subunit; tauY (Q6RH40): partial gene tauY); Ralstonia sp. [Bruggemann 2004]
- tauY (Q6RH44), tauX (Q6RH45) (tauY (Q6RH44): large subunit; tauX (Q6RH45): small subunit); Paracoccus pantotrophus NKNCYSA / DSM 12449 [Bruggemann 2004]
- tauY (Q6RH44), tauX (Q6RH45), tauB (Q6RH47), tauY (Q6RH53) (tauY (Q6RH44): large subunit; tauX (Q6RH45): small subunit; tauB (Q6RH47): small subunit; strain DSM65; tauY (Q6RH53): large subunit; strain DSM65); Paracoccus pantotrophus [Bruggemann 2004]
- tauY (Q6RH61), tauX (Q6RH62) (tauY (Q6RH61): large subunit; tauX (Q6RH62): small subunit); Paracoccus denitrificans, Paracoccus denitrificans NKNIS / DSM 15418 [Bruggemann 2004]

Natural substrates and products:
- taurine + H2O + acceptor -> sulfoacetaldehyde + NH3 + reduced acceptor (acts only with phenazine methosulfate as electron acceptor); Bacteria [Kondo 1987, Kondo 1973]
- taurine + H2O + cytochrome c -> sulfoacetaldehyde + NH3 + reduced cytochrome c (enzyme is encoded within a gene cluster); Sinorhizobium meliloti, Burkholderia sp., Paracoccus pantotrophus, Paracoccus pantotrophus NKNCYSA / DSM 12449, Sinorhizobium meliloti Rm1021, Burkholderia sp. LB400 [Bruggemann 2004]
- taurine + H2O + cytochrome c -> sulfoacetaldehyde + NH3 + reduced cytochrome c (enzyme is encoded within the gene cluster, comprising 9 genes, of the taurine dissimilation pathway, overview); Paracoccus denitrificans, Paracoccus denitrificans NKNIS / DSM 15418 [Bruggemann 2004]
- taurine + H2O + cytochrome c -> sulfoacetaldehyde + NH3 + reduced cytochrome c (enzyme is involved in taurine dissimilation); Ralstonia sp., Ralstonia sp. EDS1 / DSM 13640, Ralstonia sp. SFCD1 / DSM 15091 [Bruggemann 2004]

Substrates and products:
- no activity with FAD, FMN, riboflavin, PQQ, 1,4-naphthoquinone, ubiquinone, menadione, and K3Fe(CN)6 as acceptors; Paracoccus denitrificans, Paracoccus denitrificans NKNIS / DSM 15418 [Bruggemann 2004]
- hypotaurine + H2O + phenazine methosulfate -> ? + NH3 + reduced phenazine methosulfate (poor substrate); Bacteria [Kondo 1987, Kondo 1973]
- N-methyltaurine + H2O + acceptor -> sulfoacetaldehyde + N-methylamine + reduced acceptor; Alcaligenes faecalis, Paracoccus versutus, Alcaligenes faecalis MT1, Paracoccus versutus N-MT [Weinitschke 2006]
- taurine + H2O + 2,6-dichlorophenol indophenol -> sulfoacetaldehyde + NH3 + reduced 2,6-dichlorophenol indophenol; Paracoccus denitrificans, Paracoccus denitrificans NKNIS / DSM 15418 [Bruggemann 2004]
- taurine + H2O + acceptor -> sulfoacetaldehyde + NH3 + reduced acceptor; Delftia acidovorans, Acinetobacter calcoaceticus, Acinetobacter calcoaceticus SW1 [Mayer 2006, Weinitschke 2005]
- taurine + H2O + cytochrome c -> sulfoacetaldehyde + NH3 + reduced cytochrome c; Burkholderia sp., Paracoccus pantotrophus, Ralstonia sp., Ralstonia sp. EDS1 / DSM 13640, Paracoccus pantotrophus DSM 65, Ralstonia sp. SFCD1 / DSM 15091, Burkholderia sp. LB400 [Bruggemann 2004]
- taurine + H2O + cytochrome c -> sulfoacetaldehyde + NH3 + reduced cytochrome c (specific for taurine, no activity with isethionate and acetate); Sinorhizobium meliloti, Paracoccus denitrificans, Paracoccus denitrificans NKNIS / DSM 15418, Sinorhizobium meliloti Rm1021 [Bruggemann 2004]
- taurine + H2O + phenazine methosulfate -> sulfoacetaldehyde + NH3 + reduced phenazine methosulfate (only acts with phenazine methosulfate as electron acceptor); Bacteria [Kondo 1987, Kondo 1973]

Activators (+):
- enzyme is inducible by taurine; Sinorhizobium meliloti, Paracoccus denitrificans, Paracoccus pantotrophus [Bruggemann 2004]

Inhibitors (-):
- 2-heptyl-4-hydroxyquinoline N-oxide (some inhibition); Bacteria [Kondo 1987, Kondo 1973]
- Atebrin (some inhibition); Bacteria [Kondo 1987, Kondo 1973]
- Isonicotinic acid 2-isopropylhydrazine (strong inhibition); Bacteria [Kondo 1987, Kondo 1973]
- methylene blue (some inhibition); Bacteria [Kondo 1987, Kondo 1973]
- Neocuproine (some inhibition); Bacteria [Kondo 1987, Kondo 1973]
- p-chloromercuribenzoate (strong inhibition); Bacteria [Kondo 1987, Kondo 1973]
- Phenelzine (strong inhibition); Bacteria [Kondo 1987, Kondo 1973]

KM:
- 0.056 mM for phenazine methosulfate; Bacteria [Kondo 1987, Kondo 1973]
- 20 mM for taurine; Bacteria [Kondo 1987, Kondo 1973]

Specific activity:
- 0.02 µmol/min/mg; Burkholderia sp. [Bruggemann 2004]
- 0.04 µmol/min/mg; Sinorhizobium meliloti [Bruggemann 2004]
- 0.42 µmol/min/mg; Paracoccus pantotrophus [Bruggemann 2004]
- 0.44 µmol/min/mg (purified enzyme); Paracoccus denitrificans [Bruggemann 2004]
- 0.48 µmol/min/mg; Bacteria [Kondo 1987, Kondo 1973]
- 1.5 µmol/min/mg (membrane fraction); Paracoccus denitrificans [Bruggemann 2004]

Function:
- malfunction (individual deletion mutants of tauR, tauC, and tauY, show growth defects. Growth is restored when each mutant is complemented with the appropriate gene on a plasmid, suggesting that the individual deletions do not deter expression of downstream genes, they are not polar mutations. Induced or uninduced DELTAtauY mutant displays the highest levels of reporter expression compared to other strains grown under similar conditions. Increased accumulation of taurine, and thus enhanced expression, occurs in the DELTAtauY mutant due to its inability to degrade the sulfonate compound); Sinorhizobium meliloti [Mostafavi 2014]
- physiological function (the genes of the tau region, tauR, tauC, and tauY, are each required for taurine dissimilation in Sinorhizobium meliloti. Enzyme TauY is involved in the degradation of taurine, most likely by forming part of the taurine dehydrogenase); Sinorhizobium meliloti [Mostafavi 2014]

Localisation:
- membrane; Bacteria, Paracoccus denitrificans [Kondo 1987, Kondo 1973, Bruggemann 2004]

Source tissue:
- cell culture; Bacteria [Kondo 1987, Kondo 1973]
- culture condition:taurine-grown cell (inducible enzyme, organism can grow on taurine as sole carbon source); Paracoccus denitrificans [Bruggemann 2004]

Variants:
- in-frame deletion of gene tauY. Individual deletion mutants of tauR, tauC, and tauY, show growth defects. Growth is restored when each mutant is complemented with the appropriate gene on a plasmid, suggesting that the individual deletions do not deter expression of downstream genes, they are not polar mutations. Induced or uninduced DELTAtauY mutant displays the highest levels of reporter expression compared to other strains grown under similar conditions. Increased accumulation of taurine, and thus enhanced expression, occurs in the DELTAtauY mutant due to its inability to degrade the sulfonate compound; Sinorhizobium meliloti [Mostafavi 2014]

Subunits:
- 2 inducible proteins of MW 14 and 50 kDa detected in the particulate fraction; Paracoccus denitrificans [Bruggemann 2004]

pH optimum:
- 8.4; Bacteria [Kondo 1987, Kondo 1973]
- 9 (optimized assay with beef heart cytochrome c as acceptor); Paracoccus denitrificans [Bruggemann 2004]

pH range:
- 7.2-9; Paracoccus denitrificans [Bruggemann 2004]

Thermal stability:
- 40 °C (40% loss of activity in 20 min); Bacteria [Kondo 1987, Kondo 1973]

Stability:
- Stable to freeze-thawing; Bacteria [Kondo 1987, Kondo 1973]

Storage:
- -20°C, 1.5 mg protein per ml, 1 month; Bacteria [Kondo 1987, Kondo 1973]

Cloning:
- enzyme might be encoded by genes tauX and tauY, gene cluster DNA and sequence determination and analysis, gene cluster organization; Paracoccus denitrificans [Bruggemann 2004]
- gene tauY (SMb21529) encodes the large subunit of the putative taurine dehydrogenas, expression analysis in wild-type and mutant strainse; Sinorhizobium meliloti [Mostafavi 2014]
- gene tauY, DNA and sequence determination and analysis; Ralstonia sp. [Bruggemann 2004]
- genes tauX and tauY, gene cluster DNA and sequence determination and analysis, gene cluster organization; Burkholderia sp., Paracoccus pantotrophus [Bruggemann 2004]
- genes tauXY, gene cluster DNA and sequence determination and analysis, gene cluster organization; Sinorhizobium meliloti [Bruggemann 2004]

Purification:
- homogenous, precipitation, chromatography steps; Bacteria [Kondo 1987, Kondo 1973]

Names used:
- taurine dehydrogenase; Sinorhizobium meliloti [Mostafavi 2014]
- TauXY; Paracoccus denitrificans [Bruggemann 2004]
- TauY; Sinorhizobium meliloti [Mostafavi 2014]
- TDH; Sinorhizobium meliloti, Burkholderia sp., Paracoccus denitrificans, Paracoccus pantotrophus, Ralstonia sp. [Bruggemann 2004]

Organism:
- exponential growth with taurine as sole source of energy and carbon. Enzyme is inducible by growth on substrate; Cereibacter sphaeroides [Denger 2006]

References:
[Kondo 1987] Kondo, H.; Ishimoto, M. Taurine dehydrogenase (1987), Methods Enzymol., 143, 496-499.
[Kondo 1973] Kondo, H.; Kagotani, K.; Oshima, M.; Ishimoto, M. Purification and some properties of taurine dehydrogenase from a bacterium (1973), J. Biochem., 73, 1269-1278.
[Bruggemann 2004] Bruggemann, C.; Denger, K.; Cook, A.M.; Ruff, J. Enzymes and genes of taurine and isethionate dissimilation in Paracoccus denitrificans (2004), Microbiology, 150, 805-816.
[Mayer 2006] Mayer, J.; Denger, K.; Smits, T.H.; Hollemeyer, K.; Groth, U.; Cook, A.M. N-Acetyltaurine dissimilated via taurine by Delftia acidovorans NAT (2006), Arch. Microbiol., 186, 61-67.
[Weinitschke 2005] Weinitschke, S.; von Rekowski, K.S.; Denger, K.; Cook, A.M. Sulfoacetaldehyde is excreted quantitatively by Acinetobacter calcoaceticus SW1 during growth with taurine as sole source of nitrogen (2005), Microbiology, 151, 1285-1290.
[Weinitschke 2006] Weinitschke, S.; Denger, K.; Smits, T.H.; Hollemeyer, K.; Cook, A.M. The sulfonated osmolyte N-methyltaurine is dissimilated by Alcaligenes faecalis and by Paracoccus versutus with release of methylamine (2006), Microbiology, 152, 1179-1186.
[Denger 2006] Denger, K.; Smits, T.H.; Cook, A.M. Genome-enabled analysis of the utilization of taurine as sole source of carbon or of nitrogen by Rhodobacter sphaeroides 2.4.1 (2006), Microbiology, 152, 3197-3206.
[Gorzynska 2006] Gorzynska, A.K.; Denger, K.; Cook, A.M.; Smits, T.H. Inducible transcription of genes involved in taurine uptake and dissimilation by Silicibacter pomeroyi DSS-3T (2006), Arch. Microbiol., 185, 402-406.
[Mostafavi 2014] Mostafavi, M.; Lewis, J.; Saini, T.; Bustamante, J.; Gao, I.; Tran, T.; King, S.; Huang, Z.; Chen, J. Analysis of a taurine-dependent promoter in Sinorhizobium meliloti that offers tight modulation of gene expression (2014), BMC Microbiol., 14, 295 .